SEMA6A
Organism: Homo sapiens
Identifier: Q9H2E6
Protein name: Semaphorin-6A

Regulation collected from pathway and interaction resources:
- MYC (Myc proto-oncogene protein) inhibits SEMA6A [SPIKE; PMID 17093053]
- PLXNA2 (Plexin-A2) acts on SEMA6A [Ramilowski2015; PMID 24917502]
- Signalling regulators without a cited paper, each acts on SEMA6A: PLXNA4 [Ramilowski2015]
- AR (Androgen receptor) regulates transcription of SEMA6A [HTRIdb; PMID 20610535]
- NANOG (Homeobox protein NANOG) induces transcription of SEMA6A [TRRUST, DoRothEA confidence D; PMID 17671748]
- POU5F1 (POU domain, class 5, transcription factor 1) induces transcription of SEMA6A [TRRUST, DoRothEA confidence D; PMID 17671748]
- SOX2 (Transcription factor SOX-2) induces transcription of SEMA6A [TRRUST, DoRothEA confidence D; PMID 17671748]
- hsa-miR-27b targets the mRNA of SEMA6A [miRTarBase; PMID 22184411, 24177325]
- hsa-miR-21* targets the mRNA of SEMA6A [miRTarBase; PMID 31915154]
- hsa-miR-27a targets the mRNA of SEMA6A [miRTarBase; PMID 22184411]
- Binding partners, no direction known: EVL [ELM, HPRD; PMID 10993894]; ITSN2 [HPRD, SPIKE; PMID 12421765, 17145710]; SH3RF1 [HPRD, SPIKE; PMID 12421765, 17145710]; SORBS1 [HPRD, SPIKE; PMID 12421765]; SORBS2 [HPRD, SPIKE; PMID 12421765, 17145710]

Intercellular roles and location: adhesion, cell adhesion, cell surface, cell surface ligand, extracellular, intracellular, plasma membrane, plasma membrane transmembrane, receptor, transmembrane, transmembrane predicted